Curated chemical-gene interactions, Comparative Toxicogenomics Database (part 6 of 20)
Organism: Mus musculus

- [bisphenol A co-treated with Tetrachlorodibenzodioxin co-treated with 2,4,5,2',4',5'-hexachlorobiphenyl co-treated with the compound] affects the reaction [[Dietary Fats co-treated with Sucrose] affects the expression of CPT1A mRNA] (PMID 25909471)
- [Dietary Fats co-treated with the compound] results in increased expression of CPT1A mRNA (PMID 38199361)
- [the compound results in increased abundance of mono-(2-ethylhexyl)phthalate] which results in increased expression of CPT1A mRNA (PMID 38730545)
- [Ethanol co-treated with the compound] results in increased expression of CPT1A mRNA (PMID 32325186)
- GW 6471 inhibits the reaction [the compound results in increased expression of CPT1A protein] (PMID 37979351)
- [Tetrachlorodibenzodioxin co-treated with 2,4,5,2',4',5'-hexachlorobiphenyl co-treated with the compound co-treated with bisphenol A] results in increased expression of CPT1A mRNA (PMID 28433925)
- [bisphenol A co-treated with the compound co-treated with Dibutyl Phthalate co-treated with butylbenzyl phthalate co-treated with diethyl phthalate co-treated with di-n-octyl phthalate co-treated with diisodecyl phthalate co-treated with diisononyl phthalate] results in decreased expression of CPT1B mRNA (PMID 35739755)
- [Tetrachlorodibenzodioxin co-treated with 2,4,5,2',4',5'-hexachlorobiphenyl co-treated with the compound co-treated with bisphenol A] results in increased expression of CPT1B mRNA (PMID 28433925)
- [Streptozocin co-treated with the compound] results in decreased expression of CPT1C mRNA (PMID 31606821)
- [bisphenol A co-treated with the compound co-treated with Dibutyl Phthalate co-treated with butylbenzyl phthalate co-treated with diethyl phthalate co-treated with di-n-octyl phthalate co-treated with diisodecyl phthalate co-treated with diisononyl phthalate] results in decreased expression of CPT2 mRNA (PMID 35739755)
- [diethyl phthalate co-treated with the compound co-treated with diisononyl phthalate co-treated with Dibutyl Phthalate co-treated with diisobutyl phthalate co-treated with butylbenzyl phthalate] affects the expression of CPZ mRNA (PMID 39150890)
- PPARA protein promotes the reaction [the compound results in increased expression of CRAT mRNA] (PMID 19850644)
- CSNK2B protein inhibits the reaction [the compound results in decreased phosphorylation of CREB1 protein] (PMID 37302538)
- icariin inhibits the reaction [the compound results in decreased phosphorylation of CREB1 protein] (PMID 35259346)
- MIR93 inhibits the reaction [the compound results in decreased phosphorylation of CREB1 protein] (PMID 37302538)
- [diethyl phthalate co-treated with the compound co-treated with diisononyl phthalate co-treated with Dibutyl Phthalate co-treated with diisobutyl phthalate co-treated with butylbenzyl phthalate] affects the expression of CREG1 mRNA (PMID 39150890)
- PPARA protein promotes the reaction [the compound results in increased expression of CREG1 mRNA] (PMID 19850644)
- [Tetrachlorodibenzodioxin co-treated with 2,4,5,2',4',5'-hexachlorobiphenyl co-treated with the compound co-treated with bisphenol A] results in decreased expression of CREM mRNA (PMID 28433925)
- [[Polystyrenes results in increased abundance of Microplastics] which co-treated with the compound] results in decreased expression of CRISP1 mRNA (PMID 36174316)
- [Tetrachlorodibenzodioxin co-treated with 2,4,5,2',4',5'-hexachlorobiphenyl co-treated with the compound co-treated with bisphenol A] results in decreased expression of CROT mRNA (PMID 28433925)
- the compound promotes the reaction [[Streptozocin co-treated with Dietary Fats] results in increased expression of CRP protein] (PMID 33484791)
- [diethyl phthalate co-treated with the compound co-treated with Dibutyl Phthalate co-treated with diisobutyl phthalate co-treated with diisononyl phthalate co-treated with butylbenzyl phthalate] results in increased expression of CRP protein (PMID 38954831)
- [Tetrachlorodibenzodioxin co-treated with 2,4,5,2',4',5'-hexachlorobiphenyl co-treated with the compound co-treated with bisphenol A] results in increased expression of CRY2 mRNA (PMID 28433925)
- the compound inhibits the reaction [[Streptozocin co-treated with Dietary Fats] results in increased expression of CRYBB3 mRNA] (PMID 33484791)
- [diisononyl phthalate co-treated with the compound] affects the methylation of CS gene (PMID 33391822)
- PPARA protein promotes the reaction [the compound results in increased expression of CSAD mRNA] (PMID 19850644)
- [diethyl phthalate co-treated with the compound co-treated with Dibutyl Phthalate co-treated with diisobutyl phthalate co-treated with diisononyl phthalate co-treated with butylbenzyl phthalate] affects the expression of and affects the secretion of CSF1 protein (PMID 38954831)
- [the compound co-treated with CSF2] results in increased expression of IFNG protein (PMID 19428943)
- [the compound co-treated with CSF2] results in increased expression of IL10 protein (PMID 19428943)
- [the compound co-treated with CSF2] results in increased expression of IL4 protein (PMID 19428943)
- the compound inhibits the reaction [[CSF2 protein co-treated with IL4 protein] results in increased expression of ITGAX protein] (PMID 21538406)
- the compound inhibits the reaction [[CSF2 protein co-treated with IL4 protein] results in increased expression of LY75 protein] (PMID 21538406)
- the compound inhibits the reaction [[CSF2 protein co-treated with IL4 protein] results in increased expression of SELL protein] (PMID 21538406)
- Fulvestrant inhibits the reaction [the compound inhibits the reaction [[CSF2 protein co-treated with IL4 protein] results in increased expression of LY75 protein]] (PMID 21538406)
- Lycopene inhibits the reaction [the compound results in increased expression of CSF2 mRNA] (PMID 36583613)
- [Streptozocin co-treated with Dietary Fats co-treated with the compound] results in increased expression of CSN1S2A mRNA (PMID 33484791)
- benzyloxycarbonylleucyl-leucyl-leucine aldehyde inhibits the reaction [the compound results in increased degradation of CSNK2B protein] (PMID 37302538)
- CSNK2B protein inhibits the reaction [the compound results in decreased expression of DLG4 protein] (PMID 37302538)
- CSNK2B protein inhibits the reaction [the compound results in decreased expression of SYN1 protein] (PMID 37302538)
- the compound inhibits the reaction [Cycloheximide results in decreased degradation of CSNK2B protein] (PMID 37302538)
- MIR93 inhibits the reaction [the compound results in decreased expression of CSNK2B protein] (PMID 37302538)
- TNFAIP1 protein affects the reaction [the compound results in increased ubiquitination of CSNK2B protein] (PMID 37302538)
- [diethyl phthalate co-treated with the compound co-treated with diisononyl phthalate co-treated with Dibutyl Phthalate co-treated with diisobutyl phthalate co-treated with butylbenzyl phthalate] affects the expression of CSRNP1 mRNA (PMID 39150890)
- PPARA protein promotes the reaction [the compound results in increased expression of CST3 mRNA] (PMID 19850644)
- the compound inhibits the reaction [[Streptozocin co-treated with Dietary Fats] results in increased expression of CSTDC5 mRNA] (PMID 33484791)
- the compound affects the reaction [[Dexamethasone co-treated with Ascorbic Acid co-treated with beta-glycerophosphoric acid] affects the expression of CTNNB1 mRNA] (PMID 28921615)
- the compound affects the reaction [[Dexamethasone co-treated with Ascorbic Acid co-treated with beta-glycerophosphoric acid] affects the phosphorylation of CTNNB1 protein] (PMID 28921615)
- [diethyl phthalate co-treated with the compound co-treated with diisononyl phthalate co-treated with Dibutyl Phthalate co-treated with diisobutyl phthalate co-treated with butylbenzyl phthalate] results in increased phosphorylation of CTNNB1 protein (PMID 40323316)
- Lithium Chloride affects the reaction [the compound affects the reaction [[Dexamethasone co-treated with Ascorbic Acid co-treated with beta-glycerophosphoric acid] affects the phosphorylation of CTNNB1 protein]] (PMID 28921615)
- Lycopene inhibits the reaction [the compound results in decreased expression of CTNNB1 protein] (PMID 36087924)
- T 0070907 affects the reaction [the compound affects the reaction [[Dexamethasone co-treated with Ascorbic Acid co-treated with beta-glycerophosphoric acid] affects the phosphorylation of CTNNB1 protein]] (PMID 28921615)
- XAV939 inhibits the reaction [the compound results in increased expression of CTNNB1 mRNA] (PMID 39515621)
- XAV939 inhibits the reaction [the compound results in increased expression of CTNNB1 protein] (PMID 39515621)
- PPARA protein promotes the reaction [the compound results in increased expression of CTPS2 mRNA] (PMID 19850644)
- [Streptozocin co-treated with the compound] results in decreased expression of CTRB1 mRNA (PMID 31606821)
- [Streptozocin co-treated with the compound] results in decreased expression of CTRC mRNA (PMID 31606821)
- [Streptozocin co-treated with the compound] results in decreased expression of CTRL mRNA (PMID 31606821)
- TFEB protein inhibits the reaction [the compound results in decreased activity of CTSD protein] (PMID 38488668)
- PPARA protein promotes the reaction [the compound results in increased expression of CTSE mRNA] (PMID 19850644)
- PPARA protein promotes the reaction [the compound results in increased expression of CTSH mRNA] (PMID 19850644)
- [Streptozocin co-treated with the compound] results in increased expression of CTSK mRNA (PMID 31606821)
- the compound promotes the reaction [Dietary Fats results in increased expression of CTSS mRNA] (PMID 34303773)
- [bisphenol A co-treated with the compound co-treated with Dibutyl Phthalate co-treated with butylbenzyl phthalate co-treated with diethyl phthalate co-treated with di-n-octyl phthalate co-treated with diisodecyl phthalate co-treated with diisononyl phthalate] results in increased expression of CXCL1 mRNA (PMID 35739755)
- Lycopene inhibits the reaction [the compound results in increased expression of CXCL10 mRNA] (PMID 36583613)
- Lycopene inhibits the reaction [the compound results in increased expression of CXCL10 protein] (PMID 36583613)
- [diethyl phthalate co-treated with the compound co-treated with Dibutyl Phthalate co-treated with diisobutyl phthalate co-treated with diisononyl phthalate co-treated with butylbenzyl phthalate] affects the expression of and affects the secretion of CXCL12 protein (PMID 38954831)
- [diethyl phthalate co-treated with the compound co-treated with Dibutyl Phthalate co-treated with diisobutyl phthalate co-treated with diisononyl phthalate co-treated with butylbenzyl phthalate] affects the expression of and affects the secretion of CXCL13 protein (PMID 38954831)
- Lycopene inhibits the reaction [the compound results in increased expression of CXCL2 mRNA] (PMID 36583613)
- [diethyl phthalate co-treated with the compound co-treated with diisononyl phthalate co-treated with Dibutyl Phthalate co-treated with diisobutyl phthalate co-treated with butylbenzyl phthalate] affects the expression of CXCL5 mRNA (PMID 39150890)
- the compound inhibits the reaction [[Streptozocin co-treated with Dietary Fats] results in increased expression of CYB561 mRNA] (PMID 33484791)
- [diethyl phthalate co-treated with the compound co-treated with diisononyl phthalate co-treated with Dibutyl Phthalate co-treated with diisobutyl phthalate co-treated with butylbenzyl phthalate] affects the expression of CYB5A mRNA (PMID 39150890)
- [Tetrachlorodibenzodioxin co-treated with 2,4,5,2',4',5'-hexachlorobiphenyl co-treated with the compound co-treated with bisphenol A] results in decreased expression of CYB5R3 mRNA (PMID 28433925)
- [bisphenol A co-treated with the compound co-treated with Dibutyl Phthalate co-treated with butylbenzyl phthalate co-treated with diethyl phthalate co-treated with di-n-octyl phthalate co-treated with diisodecyl phthalate co-treated with diisononyl phthalate] results in increased expression of CYBA mRNA (PMID 35739755)
- [bisphenol A co-treated with the compound co-treated with Dibutyl Phthalate co-treated with butylbenzyl phthalate co-treated with diethyl phthalate co-treated with di-n-octyl phthalate co-treated with diisodecyl phthalate co-treated with diisononyl phthalate] results in increased expression of CYBB mRNA (PMID 35739755)
- [bisphenol A co-treated with the compound co-treated with Dibutyl Phthalate co-treated with butylbenzyl phthalate co-treated with diethyl phthalate co-treated with di-n-octyl phthalate co-treated with diisodecyl phthalate co-treated with diisononyl phthalate] results in increased expression of CYCS protein (PMID 35739755)
- PPARA protein promotes the reaction [the compound results in increased expression of CYCS mRNA] (PMID 19850644)
- [AKT activator SC79 co-treated with the compound] results in increased expression of CYP11A1 mRNA (PMID 35259346)
- AKT activator SC79 inhibits the reaction [the compound results in decreased expression of CYP11A1 protein] (PMID 35259346)
- [the compound co-treated with Dibutyl Phthalate co-treated with butylbenzyl phthalate co-treated with 4-nonylphenol co-treated with 4-tert-octylphenol] results in decreased expression of CYP11A1 mRNA (PMID 28611354, 29029336)
- [the compound co-treated with Dibutyl Phthalate co-treated with diethyl phthalate co-treated with diisobutyl phthalate co-treated with butylbenzyl phthalate co-treated with diisononyl phthalate] results in decreased expression of CYP11A1 mRNA (PMID 30802670)
- [the compound co-treated with diethyl phthalate co-treated with Dibutyl Phthalate co-treated with butylbenzyl phthalate co-treated with diisononyl phthalate co-treated with diisobutyl phthalate] results in decreased expression of CYP11A1 mRNA (PMID 34597818)
- [diethyl phthalate co-treated with Dibutyl Phthalate co-treated with diisobutyl phthalate co-treated with the compound co-treated with butylbenzyl phthalate co-treated with diisononyl phthalate] results in decreased expression of CYP11A1 mRNA (PMID 39947446)
- [diethyl phthalate co-treated with the compound co-treated with Dibutyl Phthalate co-treated with diisononyl phthalate co-treated with diisobutyl phthalate co-treated with butylbenzyl phthalate] results in decreased expression of CYP11A1 mRNA (PMID 28013214)
- [diethyl phthalate co-treated with the compound co-treated with diisononyl phthalate co-treated with Dibutyl Phthalate co-treated with diisobutyl phthalate co-treated with butylbenzyl phthalate] results in decreased expression of CYP11A1 mRNA (PMID 39150890)
- [dimethyl phthalate co-treated with diethyl phthalate co-treated with Dibutyl Phthalate co-treated with butylbenzyl phthalate co-treated with the compound] results in decreased expression of CYP11A1 mRNA (PMID 35739735)
- [icariin co-treated with the compound] results in increased expression of CYP11A1 mRNA (PMID 31175881)
- icariin inhibits the reaction [the compound results in decreased expression of CYP11A1 protein] (PMID 31175881, 35259346)
- [the compound co-treated with Dibutyl Phthalate co-treated with butylbenzyl phthalate co-treated with 4-nonylphenol co-treated with 4-tert-octylphenol] results in increased expression of CYP17A1 mRNA (PMID 28611354, 29029336)
- [the compound co-treated with Dibutyl Phthalate co-treated with diethyl phthalate co-treated with diisobutyl phthalate co-treated with butylbenzyl phthalate co-treated with diisononyl phthalate] results in decreased expression of CYP17A1 mRNA (PMID 30802670)
- [bisphenol A co-treated with the compound] results in increased expression of CYP19A1 mRNA (PMID 22828881)
- [bisphenol A co-treated with the compound] results in increased expression of CYP19A1 protein (PMID 22828881)
- [the compound co-treated with Dibutyl Phthalate co-treated with butylbenzyl phthalate co-treated with 4-nonylphenol co-treated with 4-tert-octylphenol] results in decreased expression of CYP19A1 mRNA (PMID 28611354, 29029336)
- [the compound co-treated with Dibutyl Phthalate co-treated with butylbenzyl phthalate co-treated with 4-nonylphenol co-treated with 4-tert-octylphenol] results in decreased expression of CYP19A1 protein (PMID 29029336)
- [the compound co-treated with diethyl phthalate co-treated with Dibutyl Phthalate co-treated with butylbenzyl phthalate co-treated with diisononyl phthalate co-treated with diisobutyl phthalate] results in decreased expression of CYP19A1 mRNA (PMID 34597818)
- [diethyl phthalate co-treated with the compound co-treated with Dibutyl Phthalate co-treated with diisononyl phthalate co-treated with diisobutyl phthalate co-treated with butylbenzyl phthalate] results in decreased expression of CYP19A1 mRNA (PMID 28013214)
- Lycopene inhibits the reaction [the compound results in increased expression of CYP1A1 mRNA] (PMID 34670089, 36403809)
- Lycopene inhibits the reaction [the compound results in increased expression of CYP1A1 protein] (PMID 34670089, 36403809)
- OVAL protein promotes the reaction [the compound results in increased expression of CYP1A1 mRNA] (PMID 32884073)
- [Tetrachlorodibenzodioxin co-treated with bisphenol A co-treated with 2,4,5,2',4',5'-hexachlorobiphenyl co-treated with the compound] results in increased expression of CYP1A1 mRNA (PMID 23756648)
- Lycopene inhibits the reaction [the compound results in increased expression of CYP1A2 mRNA] (PMID 34670089)
- Lycopene inhibits the reaction [the compound results in increased expression of CYP1A2 protein] (PMID 34670089, 36403809)
- [Tetrachlorodibenzodioxin co-treated with 2,4,5,2',4',5'-hexachlorobiphenyl co-treated with the compound co-treated with bisphenol A] results in decreased expression of CYP1A2 mRNA (PMID 28433925)
- [Dietary Sucrose co-treated with Dietary Fats co-treated with bisphenol A co-treated with the compound co-treated with Tetrachlorodibenzodioxin co-treated with 2,4,5,2',4',5'-hexachlorobiphenyl] results in decreased expression of CYP1A3 mRNA (PMID 30722647)
- Lycopene inhibits the reaction [the compound results in increased expression of CYP1B1 mRNA] (PMID 34670089, 36403809)
- Lycopene inhibits the reaction [the compound results in increased expression of CYP1B1 protein] (PMID 34670089, 36403809)
- OVAL protein promotes the reaction [the compound results in increased expression of CYP1B1 mRNA] (PMID 32884073)
- [diethyl phthalate co-treated with the compound co-treated with diisononyl phthalate co-treated with Dibutyl Phthalate co-treated with diisobutyl phthalate co-treated with butylbenzyl phthalate] affects the expression of CYP26B1 mRNA (PMID 39150890)
- [Streptozocin co-treated with Dietary Fats co-treated with the compound] results in increased expression of CYP2A22 mRNA (PMID 33484791)
- [Streptozocin co-treated with Dietary Fats co-treated with the compound] results in increased expression of CYP2A4 mRNA (PMID 33484791)
- [Tetrachlorodibenzodioxin co-treated with 2,4,5,2',4',5'-hexachlorobiphenyl co-treated with the compound co-treated with bisphenol A] results in increased expression of CYP2A4 mRNA (PMID 28433925)
- [bisphenol A co-treated with the compound co-treated with Tetrachlorodibenzodioxin co-treated with 2,4,5,2',4',5'-hexachlorobiphenyl] affects the expression of CYP2B10 mRNA (PMID 30722647)
- [Dietary Fats co-treated with Dietary Sucrose] affects the reaction [[bisphenol A co-treated with the compound co-treated with Tetrachlorodibenzodioxin co-treated with 2,4,5,2',4',5'-hexachlorobiphenyl] affects the expression of CYP2B10 mRNA] (PMID 30722647)
- PPARA protein inhibits the reaction [the compound results in increased expression of CYP2B10 mRNA] (PMID 19850644)
- PPARA protein inhibits the reaction [the compound results in increased expression of CYP2C29 mRNA] (PMID 19850644)
- [Tetrachlorodibenzodioxin co-treated with 2,4,5,2',4',5'-hexachlorobiphenyl co-treated with the compound co-treated with bisphenol A] results in decreased expression of CYP2C29 mRNA (PMID 28433925)
- PPARA protein inhibits the reaction [the compound results in increased expression of CYP2C37 mRNA] (PMID 19850644)
- PPARA protein promotes the reaction [the compound results in increased expression of CYP2C38 mRNA] (PMID 19850644)
- PPARA protein promotes the reaction [the compound results in decreased expression of CYP2C40 mRNA] (PMID 19850644)
- PPARA protein promotes the reaction [the compound results in decreased expression of CYP2C54 mRNA] (PMID 19850644)
- [Tetrachlorodibenzodioxin co-treated with 2,4,5,2',4',5'-hexachlorobiphenyl co-treated with the compound co-treated with bisphenol A] results in decreased expression of CYP2C54 mRNA (PMID 28433925)
- PPARA protein inhibits the reaction [the compound results in increased expression of CYP2C55 mRNA] (PMID 19850644)
- [Tetrachlorodibenzodioxin co-treated with 2,4,5,2',4',5'-hexachlorobiphenyl co-treated with the compound co-treated with bisphenol A] results in decreased expression of CYP2C67 mRNA (PMID 28433925)
- [Tetrachlorodibenzodioxin co-treated with 2,4,5,2',4',5'-hexachlorobiphenyl co-treated with the compound co-treated with bisphenol A] results in decreased expression of CYP2C68 mRNA (PMID 28433925)
- PPARA protein promotes the reaction [the compound results in decreased expression of CYP2C70 mRNA] (PMID 19850644)
- [Tetrachlorodibenzodioxin co-treated with 2,4,5,2',4',5'-hexachlorobiphenyl co-treated with the compound co-treated with bisphenol A] results in decreased expression of CYP2C70 mRNA (PMID 28433925)
- PPARA protein promotes the reaction [the compound results in decreased expression of CYP2D13 mRNA] (PMID 19850644)
- Lycopene inhibits the reaction [the compound results in increased expression of CYP2E1 mRNA] (PMID 36403809)
- Lycopene inhibits the reaction [the compound results in increased expression of CYP2E1 protein] (PMID 36403809)
- [diethyl phthalate co-treated with the compound co-treated with diisononyl phthalate co-treated with Dibutyl Phthalate co-treated with diisobutyl phthalate co-treated with butylbenzyl phthalate] affects the expression of CYP2F2 mRNA (PMID 39150890)
- [Tetrachlorodibenzodioxin co-treated with 2,4,5,2',4',5'-hexachlorobiphenyl co-treated with the compound co-treated with bisphenol A] results in decreased expression of CYP2J5 mRNA (PMID 28433925)
- [Tetrachlorodibenzodioxin co-treated with 2,4,5,2',4',5'-hexachlorobiphenyl co-treated with the compound co-treated with bisphenol A] results in decreased expression of CYP2R1 mRNA (PMID 28433925)
- PPARA protein promotes the reaction [the compound results in decreased expression of CYP2U1 mRNA] (PMID 19850644)
- [Tetrachlorodibenzodioxin co-treated with 2,4,5,2',4',5'-hexachlorobiphenyl co-treated with the compound co-treated with bisphenol A] results in increased expression of CYP2U1 mRNA (PMID 28433925)
- [Tetrachlorodibenzodioxin co-treated with 2,4,5,2',4',5'-hexachlorobiphenyl co-treated with the compound co-treated with bisphenol A] results in increased expression of CYP39A1 mRNA (PMID 28433925)
- [bisphenol A co-treated with the compound co-treated with Tetrachlorodibenzodioxin co-treated with 2,4,5,2',4',5'-hexachlorobiphenyl] results in increased expression of CYP3A11 mRNA (PMID 30722647)
- [Dietary Fats co-treated with Dietary Sucrose] inhibits the reaction [[bisphenol A co-treated with the compound co-treated with Tetrachlorodibenzodioxin co-treated with 2,4,5,2',4',5'-hexachlorobiphenyl] results in increased expression of CYP3A11 mRNA] (PMID 30722647)
- [Dietary Sucrose co-treated with Dietary Fats co-treated with bisphenol A co-treated with the compound co-treated with Tetrachlorodibenzodioxin co-treated with 2,4,5,2',4',5'-hexachlorobiphenyl] results in decreased expression of CYP3A11 mRNA (PMID 30722647)
- PPARA protein promotes the reaction [the compound results in increased expression of CYP3A11 mRNA] (PMID 19850644)
- PPARA protein promotes the reaction [the compound results in increased expression of CYP3A13 mRNA] (PMID 19850644)
- the compound inhibits the reaction [[Streptozocin co-treated with Dietary Fats] results in decreased expression of CYP3A16 mRNA] (PMID 33484791)
- PPARA protein promotes the reaction [the compound results in increased expression of CYP3A44 mRNA] (PMID 19850644)
- [Streptozocin co-treated with Dietary Fats co-treated with the compound] results in decreased expression of CYP3A57 mRNA (PMID 33484791)
- [Streptozocin co-treated with Dietary Fats co-treated with the compound] results in increased expression of CYP3A63-PS mRNA (PMID 33484791)
- PPARA protein promotes the reaction [the compound results in increased expression of CYP4A10 mRNA] (PMID 19850644)
- [Tetrachlorodibenzodioxin co-treated with 2,4,5,2',4',5'-hexachlorobiphenyl co-treated with the compound co-treated with bisphenol A] results in increased expression of CYP4A10 mRNA (PMID 28433925)
- PPARA protein promotes the reaction [the compound results in increased expression of CYP4A12B mRNA] (PMID 19850644)
- PPARA gene mutant form inhibits the reaction [the compound results in increased expression of CYP4A14 mRNA] (PMID 30660623)
- PPARA protein promotes the reaction [the compound results in increased expression of CYP4A14 mRNA] (PMID 19850644)
- [Tetrachlorodibenzodioxin co-treated with 2,4,5,2',4',5'-hexachlorobiphenyl co-treated with the compound co-treated with bisphenol A] results in increased expression of CYP4A14 mRNA (PMID 28433925)
- [Tetrachlorodibenzodioxin co-treated with bisphenol A co-treated with 2,4,5,2',4',5'-hexachlorobiphenyl co-treated with the compound] results in increased expression of CYP4A14 mRNA (PMID 23756648)
- PPARA protein promotes the reaction [the compound results in increased expression of CYP4A31 mRNA] (PMID 19850644)
- [Tetrachlorodibenzodioxin co-treated with 2,4,5,2',4',5'-hexachlorobiphenyl co-treated with the compound co-treated with bisphenol A] results in increased expression of CYP4A31 mRNA (PMID 28433925)
- PPARA protein promotes the reaction [the compound results in increased expression of CYP4A32 mRNA] (PMID 19850644)
- [Tetrachlorodibenzodioxin co-treated with 2,4,5,2',4',5'-hexachlorobiphenyl co-treated with the compound co-treated with bisphenol A] results in increased expression of CYP4A32 mRNA (PMID 28433925)
- [Tetrachlorodibenzodioxin co-treated with 2,4,5,2',4',5'-hexachlorobiphenyl co-treated with the compound co-treated with bisphenol A] results in decreased expression of CYP4F14 mRNA (PMID 28433925)
- [Dibutyl Phthalate co-treated with the compound co-treated with butylbenzyl phthalate] affects the expression of CYP4F18 protein (PMID 38995844)
- [Dietary Sucrose co-treated with Dietary Fats co-treated with bisphenol A co-treated with the compound co-treated with Tetrachlorodibenzodioxin co-treated with 2,4,5,2',4',5'-hexachlorobiphenyl] results in decreased expression of CYP51 mRNA (PMID 30722647)
- PPARA protein promotes the reaction [the compound results in increased expression of CYP51 mRNA] (PMID 19850644)
- [Tetrachlorodibenzodioxin co-treated with 2,4,5,2',4',5'-hexachlorobiphenyl co-treated with the compound co-treated with bisphenol A] results in decreased expression of CYP51 mRNA (PMID 28433925)
- [bisphenol A co-treated with the compound co-treated with Tetrachlorodibenzodioxin co-treated with 2,4,5,2',4',5'-hexachlorobiphenyl] results in increased expression of CYP7A1 mRNA (PMID 30722647)
- PPARA protein promotes the reaction [the compound results in increased expression of CYP7A1 mRNA] (PMID 19850644)
- [Tetrachlorodibenzodioxin co-treated with 2,4,5,2',4',5'-hexachlorobiphenyl co-treated with the compound co-treated with bisphenol A] results in increased expression of CYP7A1 mRNA (PMID 28433925)
- [Tetrachlorodibenzodioxin co-treated with bisphenol A co-treated with 2,4,5,2',4',5'-hexachlorobiphenyl co-treated with the compound co-treated with Dietary Fats] results in increased expression of CYP7A1 mRNA (PMID 23756648)
- PPARA protein inhibits the reaction [the compound results in increased expression of CYP8B1 mRNA] (PMID 19850644)
- [diethyl phthalate co-treated with the compound co-treated with diisononyl phthalate co-treated with Dibutyl Phthalate co-treated with diisobutyl phthalate co-treated with butylbenzyl phthalate] affects the expression of D16ERTD472E mRNA (PMID 39150890)
- [diethyl phthalate co-treated with the compound co-treated with diisononyl phthalate co-treated with Dibutyl Phthalate co-treated with diisobutyl phthalate co-treated with butylbenzyl phthalate] affects the expression of DANCR mRNA (PMID 39150890)
- [Streptozocin co-treated with the compound] results in decreased expression of DAO mRNA (PMID 31606821)
- [Streptozocin co-treated with Dietary Fats co-treated with the compound] results in increased expression of DAPL1 mRNA (PMID 33484791)
- PPARA protein promotes the reaction [the compound results in increased expression of DBI mRNA] (PMID 19850644)
- PPARA protein promotes the reaction [the compound results in decreased expression of DBT mRNA] (PMID 19850644)
- [diethyl phthalate co-treated with the compound co-treated with diisononyl phthalate co-treated with Dibutyl Phthalate co-treated with diisobutyl phthalate co-treated with butylbenzyl phthalate] affects the expression of DCAF12L1 mRNA (PMID 39150890)
- PPARA protein promotes the reaction [the compound results in increased expression of DCAF12L1 mRNA] (PMID 19850644)
- [bisphenol A co-treated with the compound co-treated with diethyl phthalate co-treated with diisononyl phthalate co-treated with di-n-octyl phthalate co-treated with Dibutyl Phthalate co-treated with butylbenzyl phthalate co-treated with diisodecyl phthalate] results in increased expression of DDIT3 mRNA (PMID 37364641)
- [diethyl phthalate co-treated with the compound co-treated with diisononyl phthalate co-treated with Dibutyl Phthalate co-treated with diisobutyl phthalate co-treated with butylbenzyl phthalate] affects the expression of DDIT4L mRNA (PMID 39150890)
- PPARA protein inhibits the reaction [the compound results in decreased expression of DDX28 mRNA] (PMID 19850644)

Compound: Diethylhexyl Phthalate (MeSH D004051)
